# waaP, kinase that phosphorylates core heptose of lipopolysaccharide (Escherichia coli K-12)

Lipid-related gene in the LIPID MAPS Proteome Database (LMP007758). Gene ID 948150. UniProt P25741.

Synonyms: ECK3620; JW3605; rfaP
Summary: The lipopolysaccharide of Escherichia coli K-12 consists of two major components: the hydrophobic lipid A moiety inserted into the outer membrane and the phosphorylated core oligosaccharide . [More information is available at EcoCyc: EG11340].